6-methylthiohexanonitrile oxide (cpd23395) in ModelSEED biochemistry

formula C7H15NO2S, charge 0, mass 159.0; SMILES CSCCCCCC[N+](=O)[O-]; InChIKey GHTBKFAZGIBUSA-UHFFFAOYSA-N

Synonyms: 1-(methylsulfanyl)-6-aci-nitrohexane; 6-(methylsulfanyl)hexan-1-ylideneazinate

MetaCyc CPD-12395

Formed in:
- O2 + 6-Methylthiohexanaldoxime + Reduced flavin <=> H2O + H+ + Flavin + 6-methylthiohexanonitrile oxide (rxn43369)
Consumed in:
- NADPH + H+ + 6-methylthiohexanonitrile oxide => H2O + NADP + 6-Methylthiohexanaldoxime (rxn21800)
- GSH + 6-methylthiohexanonitrile oxide => H2O + 6-methylthiohexylhydroximoyl-glutathione (rxn21813)